# CENPA (centromere protein A)

Organism: Homo sapiens
Source: CollecTRI2
Regulator class: DNA-binding transcription factor
Content: signed links from curated resources and from text mining of abstracts (ExTRI2); counts in brackets are statements of an increase or a decrease

Activated targets (9):
- MYC (MYC proto-oncogene, bHLH transcription factor): ExTRI2; PMID 35013138, 25788983
- CDK1 (cyclin dependent kinase 1): ExTRI2; PMID 9024683
- NRP2 (neuropilin 2): ExTRI2; PMID 37928273
- KPNA2 (karyopherin subunit alpha 2): ExTRI2 (4 up, 0 down); PMID 34508688
- CDC25C (cell division cycle 25C): ExTRI2; PMID 9024683
- CCNA2 (cyclin A2): ExTRI2; PMID 9024683
- CCND1 (cyclin D1): ExTRI2; PMID 37928273
- CENPC (centromere protein C): ExTRI2; PMID 28396698, 32794572
- STMN1 (stathmin 1): ExTRI2 (3 up, 0 down); PMID 37577230

Repressed targets (9):
- BCL2 (BCL2 apoptosis regulator): ExTRI2; PMID 21423629, 25228009
- CCNG1 (cyclin G1): ExTRI2; PMID 21423629, 25228009
- CDKN1A (cyclin dependent kinase inhibitor 1A): ExTRI2; PMID 25228009
- CHEK2 (checkpoint kinase 2): ExTRI2; PMID 21423629, 25228009
- CKS1BP7 (CDC28 protein kinase regulatory subunit 1B pseudogene 7): ExTRI2; PMID 25228009
- DCTN6 (dynactin subunit 6): ExTRI2; PMID 25228009
- HHEX (hematopoietically expressed homeobox): ExTRI2; PMID 38212546
- PLA2R1 (phospholipase A2 receptor 1): ExTRI2 (0 up, 2 down); PMID 38212546
- SKP2 (S-phase kinase associated protein 2): ExTRI2; PMID 21423629, 25228009

Targets with no sign in the literature, given a positive sign by the database's default rules (11):
- NDC80 (NDC80 kinetochore complex component): ExTRI2; PMID 18007590
- MDM2 (MDM2 proto-oncogene): ExTRI2; PMID 21423629
- CDKN1B (cyclin dependent kinase inhibitor 1B): ExTRI2; PMID 21423629
- TRIM33 (tripartite motif containing 33): ExTRI2; PMID 34022038
- MKI67 (marker of proliferation Ki-67): ExTRI2; PMID 36358698
- HJURP (Holliday junction recognition protein): ExTRI2; PMID 19410544
- ZWINT (ZW10 interacting kinetochore protein): ExTRI2; PMID 11682612
- BAX (BCL2 associated X, apoptosis regulator): ExTRI2; PMID 21423629
- TP53 (tumor protein p53): ExTRI2; PMID 18681325
- DIAPH3 (diaphanous related formin 3): ExTRI2; PMID 27185834
- EIF3A (eukaryotic translation initiation factor 3 subunit A): ExTRI2; PMID 9150439
